34alpha-deoxy-rifamycin W (cpd22612) in ModelSEED biochemistry

formula C35H44NO10, charge -1, mass 639.0; SMILES C/C1=C/C=C/[C@H](C)[C@H](O)[C@@H](C)[C@@H](O)[C@@H](C)[C@H](O)[C@H](C)[C@@H](O)[C@@H](C)/C=C(\C)C(=O)c2c([O-])c(C)c(O)c3c2C(=O)C=C(NC1=O)C3=O; InChIKey VFGOUSMZKMNRLA-CVQHHNHTSA-M

MetaCyc CPD-10242

Formed in:
- Proansamycin X => 3 H+ + 34alpha-deoxy-rifamycin W (rxn25699)
- Proansamycin X + Acceptor <=> 34alpha-deoxy-rifamycin W + Donor-H2 (rxn45102)
- NADP + Proansamycin X => NADPH + 2 H+ + 34alpha-deoxy-rifamycin W (rxn59741)
Consumed in:
- 34alpha-deoxy-rifamycin W => Rifamycin W (rxn25700)
- 4 O2 + 8 H+ + 34alpha-deoxy-rifamycin W + 8 Reduced-ferredoxins <=> 5 H2O + CO2 + 8 Oxidized-ferredoxins + rifsaliniketal (rxn57662)
- 5 O2 + 11 H+ + 34alpha-deoxy-rifamycin W + 10 Reduced-ferredoxins <=> 7 H2O + CO2 + Demethyl-desacetyl-rifamycin S + 10 Oxidized-ferredoxins (rxn58818)
- O2 + 2 H+ + 34alpha-deoxy-rifamycin W + 2 Reduced-ferredoxins <=> H2O + Rifamycin W + 2 Oxidized-ferredoxins (rxn60505)